A KEGG ortholog group

Functional classification
- KEGG Orthology (KO) > Brite Hierarchies > Protein families: genetic information processing > Ubiquitin system
- Enzymes > 2. Transferases > 2.3  Acyltransferases > 2.3.2  Aminoacyltransferases > 2.3.2.27  RING-type E3 ubiquitin transferase
- Ubiquitin system > Ubiquitin ligases (E3) > Single Ring-finger type E3 > March proteins

Name of this ortholog: E3 ubiquitin-protein ligase MARCH2/3
KEGG ortholog K10657
Symbol: MARCH2_3
EC: 2.3.2.27

Genes in model organisms
- Homo sapiens (human): MARCHF3, MARCHF2
- Mus musculus (house mouse): Marchf2, Marchf3
- Drosophila melanogaster (fruit fly): CG13442
- Caenorhabditis elegans (nematode): marc-3
- Rattus norvegicus (rat): Marchf2, Marchf3
- Danio rerio (zebrafish): marchf2, marchf3

References
- Nakamura N et al. MARCH-II is a syntaxin-6-binding protein involved in endosomal trafficking. Mol Biol Cell 16:1696-710 (2005) PMID:15689499
- Fukuda H et al. MARCH-III Is a novel component of endosomes with properties similar to those of MARCH-II. J Biochem 139:137-45 (2006) PMID:16428329
